# S-adenosyl-L-methionine:protoberberine 13-C-methyltransferase
KEGG reaction R07241

Equation
S-Adenosyl-L-methionine + Palmatine + 2 NADPH <=> S-Adenosyl-L-homocysteine + Corydaline + 2 NADP+

Compounds
NADPH (C00005, C21H30N7O17P3)
NADP+ (C00006, C21H29N7O17P3)
S-Adenosyl-L-methionine (C00019, C15H22N6O5S)
S-Adenosyl-L-homocysteine (C00021, C14H20N6O5S)
Palmatine (C05315, C21H22NO4)
Corydaline (C15530, C22H27NO4)

Substrate-product pairs
NADPH / NADP+ (RC00001)
S-Adenosyl-L-methionine / S-Adenosyl-L-homocysteine (RC00003)
Palmatine / Corydaline (RC01955)

Pathways
Isoquinoline alkaloid biosynthesis (map00950)
Biosynthesis of secondary metabolites (map01110)

Enzymes
corydaline synthase (EC 2.1.1.147)

Cross-references
RHEA: 14776
